Reaction: H2O + ITP + tRNA(Phe) + Poly(U) <-> Phosphate + IDP + tRNA(Phe) + Poly(phenylalanine) (SABIO-RK)

Saccharomyces cerevisiae: enzyme, TEF1 (P02994). Source: Site-directed mutagenesis of yeast eEF1A. Viable mutants with altered nucleotide specificity (PMID 9786872).
  - H2O + tRNA(Phe) + ITP + Poly(U) => IDP + tRNA(Phe) + Poly(phenylalanine) + Phosphate